Curated chemical-gene interactions, Comparative Toxicogenomics Database
Organism: Homo sapiens

The compound results in increased expression of mRNA:
- CDKN1A, CDKN1B (PMID 34984768)
- TNFRSF25, TRADD (PMID 24633329)

The compound results in decreased expression of mRNA:
- CCND1, CDK4, CDK6 (PMID 34984768)

The compound results in decreased expression of protein:
- CCND1, CDK4, CDK6 (PMID 34984768)

The compound results in increased expression of protein:
- CDKN1A, CDKN1B (PMID 34984768)

The compound results in decreased activity of protein:
- G6PD (PMID 25130191)

The compound results in decreased phosphorylation of protein:
- MAP2K5 (PMID 34984768)

The compound results in decreased secretion of protein:
- MMP9 (PMID 19110045)

The compound results in decreased expression of:
- VCAM1 (PMID 30991044)

Interactions in context:
- the compound inhibits the reaction [TNF protein results in increased expression of BAX protein] (PMID 39987982)
- TRAF3IP2 protein inhibits the reaction [the compound inhibits the reaction [TNF protein results in increased expression of BAX protein]] (PMID 39987982)
- the compound inhibits the reaction [TNF protein results in decreased expression of BCL2 protein] (PMID 39987982)
- the compound inhibits the reaction [TNF protein results in increased cleavage of CASP3 protein] (PMID 39987982)
- TRAF3IP2 protein inhibits the reaction [the compound inhibits the reaction [TNF protein results in increased cleavage of CASP3 protein]] (PMID 39987982)
- the compound inhibits the reaction [TNF protein results in increased expression of CCL5 mRNA] (PMID 39987982)
- TRAF3IP2 protein inhibits the reaction [the compound inhibits the reaction [TNF protein results in increased expression of CCL5 mRNA]] (PMID 39987982)
- the compound inhibits the reaction [TNF protein results in increased expression of CCL7 mRNA] (PMID 39987982)
- TRAF3IP2 protein inhibits the reaction [the compound inhibits the reaction [TNF protein results in increased expression of CCL7 mRNA]] (PMID 39987982)
- BIX 02189 promotes the reaction [the compound results in decreased expression of CCND1 mRNA] (PMID 34984768)
- BIX 02189 promotes the reaction [the compound results in decreased expression of CCND1 protein] (PMID 34984768)
- the compound promotes the reaction [BIX 02189 results in decreased expression of CCND1 mRNA] (PMID 34984768)
- the compound promotes the reaction [BIX 02189 results in decreased expression of CCND1 protein] (PMID 34984768)
- BIX 02189 promotes the reaction [the compound results in decreased expression of CDK4 mRNA] (PMID 34984768)
- BIX 02189 promotes the reaction [the compound results in decreased expression of CDK4 protein] (PMID 34984768)
- the compound promotes the reaction [BIX 02189 results in decreased expression of CDK4 mRNA] (PMID 34984768)
- the compound promotes the reaction [BIX 02189 results in decreased expression of CDK4 protein] (PMID 34984768)
- BIX 02189 promotes the reaction [the compound results in decreased expression of CDK6 mRNA] (PMID 34984768)
- BIX 02189 promotes the reaction [the compound results in decreased expression of CDK6 protein] (PMID 34984768)
- the compound promotes the reaction [BIX 02189 results in decreased expression of CDK6 mRNA] (PMID 34984768)
- the compound promotes the reaction [BIX 02189 results in decreased expression of CDK6 protein] (PMID 34984768)
- BIX 02189 promotes the reaction [the compound results in increased expression of CDKN1A mRNA] (PMID 34984768)
- BIX 02189 promotes the reaction [the compound results in increased expression of CDKN1A protein] (PMID 34984768)
- BIX 02189 promotes the reaction [the compound results in increased expression of CDKN1B mRNA] (PMID 34984768)
- BIX 02189 promotes the reaction [the compound results in increased expression of CDKN1B protein] (PMID 34984768)
- the compound inhibits the reaction [TNF protein results in increased expression of CXCL10 mRNA] (PMID 39987982)
- TRAF3IP2 protein inhibits the reaction [the compound inhibits the reaction [TNF protein results in increased expression of CXCL10 mRNA]] (PMID 39987982)
- the compound inhibits the reaction [Lipopolysaccharides results in increased secretion of CXCL8 protein] (PMID 17400256)
- the compound inhibits the reaction [TNF protein co-treated with and results in increased expression of IL1B protein co-treated with and results in increased expression of CXCL8 protein] (PMID 17400256)
- the compound inhibits the reaction [[manganese chloride results in increased abundance of Manganese] promotes the reaction [YY1 protein binds to HDAC1 protein]] (PMID 34800614)
- the compound inhibits the reaction [Glucose results in increased expression of ICAM1] (PMID 22074828)
- the compound inhibits the reaction [IL1B protein results in increased expression of ICAM1 protein] (PMID 17400256)
- the compound inhibits the reaction [TNF protein results in increased expression of ICAM1 protein] (PMID 17400256)
- the compound inhibits the reaction [IL1B protein results in increased expression of VCAM1 protein] (PMID 17400256)
- the compound inhibits the reaction [Lipopolysaccharides results in increased secretion of IL1B protein] (PMID 17400256)
- the compound inhibits the reaction [TNF protein results in increased expression of IL1B mRNA] (PMID 39987982)
- the compound inhibits the reaction [TNF protein results in increased expression of IL1B protein] (PMID 39987982)
- TRAF3IP2 protein inhibits the reaction [the compound inhibits the reaction [TNF protein results in increased expression of IL1B mRNA]] (PMID 39987982)
- TRAF3IP2 protein inhibits the reaction [the compound inhibits the reaction [TNF protein results in increased expression of IL1B protein]] (PMID 39987982)
- the compound inhibits the reaction [Lipopolysaccharides results in increased secretion of IL6 protein] (PMID 17400256)
- BIX 02189 promotes the reaction [the compound results in decreased phosphorylation of MAPK7 protein] (PMID 34984768)
- the compound promotes the reaction [BIX 02189 results in decreased phosphorylation of MAPK7 protein] (PMID 34984768)
- the compound results in decreased phosphorylation of and affects the localization of MAPK7 protein (PMID 34984768)
- the compound inhibits the reaction [Acetaldehyde results in increased phosphorylation of MAPK8 protein] (PMID 19110045)
- the compound inhibits the reaction [Acetaldehyde results in increased phosphorylation of MAPK9 protein] (PMID 19110045)
- the compound inhibits the reaction [Acetaldehyde results in increased expression of and results in increased activity of MMP9 protein] (PMID 19110045)
- the compound inhibits the reaction [Acetaldehyde results in increased expression of MMP9 mRNA] (PMID 19110045)
- the compound inhibits the reaction [Tetradecanoylphorbol Acetate results in increased expression of MMP9 mRNA] (PMID 20138977)
- the compound inhibits the reaction [TNF protein results in increased phosphorylation of NFKBIA protein] (PMID 39987982)
- TRAF3IP2 protein inhibits the reaction [the compound inhibits the reaction [TNF protein results in increased phosphorylation of NFKBIA protein]] (PMID 39987982)
- the compound inhibits the reaction [Acetaldehyde results in increased expression of PTGS2 mRNA] (PMID 19110045)
- the compound inhibits the reaction [TNF protein results in increased expression of RELA protein] (PMID 39987982)
- the compound inhibits the reaction [TNF protein results in increased phosphorylation of RELA protein] (PMID 39987982)
- TRAF3IP2 protein inhibits the reaction [the compound inhibits the reaction [TNF protein results in increased expression of RELA protein]] (PMID 39987982)
- TRAF3IP2 protein inhibits the reaction [the compound inhibits the reaction [TNF protein results in increased phosphorylation of RELA protein]] (PMID 39987982)
- the compound inhibits the reaction [[manganese chloride results in increased abundance of Manganese] promotes the reaction [YY1 protein binds to SLC1A2 promoter]] (PMID 34800614)
- the compound inhibits the reaction [[manganese chloride results in increased abundance of Manganese] which results in decreased expression of SLC1A2 protein] (PMID 34800614)
- the compound inhibits the reaction [TNF protein results in increased expression of TLR4 protein] (PMID 39987982)
- TRAF3IP2 protein inhibits the reaction [the compound inhibits the reaction [TNF protein results in increased expression of TLR4 protein]] (PMID 39987982)
- the compound inhibits the reaction [Lipopolysaccharides results in increased secretion of TNF protein] (PMID 17400256)
- the compound inhibits the reaction [TNF protein results in increased expression of VCAM1 protein] (PMID 17400256)
- the compound inhibits the reaction [[manganese chloride results in increased abundance of Manganese] which results in increased phosphorylation of and affects the localization of YY1 protein] (PMID 34800614)

Effects on cell and tissue processes:
- the compound inhibits the reaction [TNF protein results in increased apoptotic process], in Human Umbilical Vein Endothelial Cells (PMID 39987982)
- TRAF3IP2 protein inhibits the reaction [the compound inhibits the reaction [TNF protein results in increased apoptotic process]], in Human Umbilical Vein Endothelial Cells (PMID 39987982)
- [the compound affects cellular response to X-ray] which affects cell-cell adhesion, in Caco-2 Cells (PMID 38442786)
- [[the compound affects cellular response to X-ray] which affects cell-cell adhesion] which affects the transport of Fluorescein, in Caco-2 Cells (PMID 38442786)
- the compound results in decreased cell population proliferation, in Bile Ducts, Epithelial Cells, Cell Line, Tumor (PMID 34984768)
- BIX 02189 promotes the reaction [the compound results in decreased cellular metabolic process], in Bile Ducts, Epithelial Cells, Cell Line, Tumor (PMID 34984768)
- [the compound affects cellular response to X-ray] which affects cellular metabolic process, in Caco-2 Cells (PMID 38442786)
- the compound inhibits the reaction [TNF protein results in decreased cellular metabolic process], in Human Umbilical Vein Endothelial Cells (PMID 39987982)
- the compound promotes the reaction [BIX 02189 results in decreased cellular metabolic process], in Bile Ducts, Epithelial Cells, Cell Line, Tumor (PMID 34984768)
- the compound results in decreased cellular metabolic process, in Bile Ducts, Epithelial Cells, Cell Line, Tumor (PMID 34984768)
- TRAF3IP2 protein inhibits the reaction [the compound inhibits the reaction [TNF protein results in decreased cellular metabolic process]], in Human Umbilical Vein Endothelial Cells (PMID 39987982)
- the compound affects cellular response to X-ray, in Caco-2 Cells (PMID 38442786)
- [the compound affects cellular response to X-ray] which affects the expression of CLDN4 mRNA, in Caco-2 Cells (PMID 38442786)
- [the compound affects cellular response to X-ray] which affects the expression of CLDN4 protein, in Caco-2 Cells (PMID 38442786)
- [the compound affects cellular response to X-ray] which affects the expression of OCLN mRNA, in Caco-2 Cells (PMID 38442786)
- [the compound affects cellular response to X-ray] which affects the expression of OCLN protein, in Caco-2 Cells (PMID 38442786)
- the compound results in increased DNA demethylation, in Prostate, Cell Line, Tumor (PMID 25499067)
- the compound results in increased DNA repair, in Prostate, Cell Line, Tumor (PMID 25499067)
- BIX 02189 promotes the reaction [[the compound affects mitotic cell cycle process] which results in increased G0 to G1 transition], in Bile Ducts, Epithelial Cells, Cell Line, Tumor (PMID 34984768)
- [the compound affects mitotic cell cycle process] which results in increased G0 to G1 transition, in Bile Ducts, Epithelial Cells, Cell Line, Tumor (PMID 34984768)
- the compound promotes the reaction [[BIX 02189 affects mitotic cell cycle process] which results in increased G0 to G1 transition], in Bile Ducts, Epithelial Cells, Cell Line, Tumor (PMID 34984768)
- BIX 02189 promotes the reaction [[the compound affects mitotic cell cycle process] which results in decreased G2/M transition of mitotic cell cycle], in Bile Ducts, Epithelial Cells, Cell Line, Tumor (PMID 34984768)
- [the compound affects mitotic cell cycle process] which results in decreased G2/M transition of mitotic cell cycle, in Bile Ducts, Epithelial Cells, Cell Line, Tumor (PMID 34984768)
- the compound promotes the reaction [[BIX 02189 affects mitotic cell cycle process] which results in decreased G2/M transition of mitotic cell cycle], in Bile Ducts, Epithelial Cells, Cell Line, Tumor (PMID 34984768)
- the compound affects mitotic cell cycle process, in Bile Ducts, Epithelial Cells, Cell Line, Tumor (PMID 34984768)
- the compound results in increased positive regulation of apoptotic process, in HeLa Cells (PMID 24633329)
- mangiferin inhibits the reaction [the compound results in increased positive regulation of apoptotic process], in HeLa Cells (PMID 24633329)
- the compound inhibits the reaction [[TNF protein results in increased reactive oxygen species metabolic process] which results in increased abundance of Reactive Oxygen Species], in Human Umbilical Vein Endothelial Cells (PMID 39987982)
- the compound results in increased reactive oxygen species metabolic process, in Prostate, Cell Line, Tumor (PMID 25499067)
- TRAF3IP2 protein inhibits the reaction [the compound inhibits the reaction [[TNF protein results in increased reactive oxygen species metabolic process] which results in increased abundance of Reactive Oxygen Species]], in Human Umbilical Vein Endothelial Cells (PMID 39987982)
- the compound results in increased superoxide anion generation, in Prostate, Cell Line, Tumor (PMID 25499067)

Compound: Hesperidin (MeSH D006569)
